Curated chemical-gene interactions, Comparative Toxicogenomics Database
Organism: Mus musculus

Interactions in context:
- IGF1 protein results in increased degradation of the compound (PMID 2120207)
- NPC1 affects the localization of the compound (PMID 12183525)

Compound: Glycosylphosphatidylinositols (MeSH D017261)
